EC 3.5.1.105: chitin disaccharide deacetylase

Reaction catalysed:
- N,N'-diacetylchitobiose + H2O = N-acetyl-beta-D-glucosaminyl-(1->4)-D-glucosamine + acetate
Other names: chitin oligosaccharide amidohydolase; chitin oligosaccharide deacetylase; chitobiose amidohydolase
Comments:
- Chitin oligosaccharide deacetylase is a key enzyme in the chitin catabolic cascade of chitinolytic Vibrio strains.
- Besides being a nutrient, the heterodisaccharide product 4-O-(N-acetyl-beta-D-glucosaminyl)-D-glucosamine is a unique inducer of chitinase production in Vibrio parahemolyticus.
- In contrast to EC 3.5.1.41 this enzyme is specific for the chitin disaccharide.
- It also deacetylates the chitin trisaccharide with lower efficiency.
- No activity with higher polymers of GlcNAc.
Class: Hydrolases (EC 3.-.-.-) > Acting on carbon-nitrogen bonds, other than peptide bonds (EC 3.5.-.-) > In linear amides (EC 3.5.1.-)
Rhea reactions: N,N'-diacetylchitobiose + H2O = N-acetyl-beta-D-glucosaminyl-(1->4)-D-glucosamine + acetate (RHEA:27469)
Cofactors recorded on its proteins: Mg(2+) (55)
Pathways recorded on its proteins:
- Glycan degradation; chitin degradation (56)

Swiss-Prot proteins (56 in 56 organisms):
- Citrobacter koseri (strain ATCC BAA-895 / CDC 4225-83 / SGSC4696): chbG (A8AHC4)
- Enterobacter sp. (strain 638): chbG (A4W9L0)
- Escherichia coli (strain 55989 / EAEC): chbG (B7L6K7)
- Escherichia coli (strain ATCC 8739 / DSM 1576 / NBRC 3972 / NCIMB 8545 / WDCM 00012 / Crooks): chbG (B1IPJ7)
- Escherichia coli (strain K12 / DH10B): chbG (B1XGJ4)
- Escherichia coli (strain K12 / MC4100 / BW2952): chbG (C4ZZ89)
- Escherichia coli (strain K12): chbG (P37794)
- Escherichia coli (strain SE11): chbG (B6IBF3)
- Escherichia coli (strain SMS-3-5 / SECEC): chbG (B1LDZ8)
- Escherichia coli (strain UTI89 / UPEC): chbG (Q1RB62)
- Escherichia coli O127:H6 (strain E2348/69 / EPEC): chbG (B7USB4)
- Escherichia coli O139:H28 (strain E24377A / ETEC): chbG (A7ZMK0)
- Escherichia coli O157:H7: chbG (Q8XE10)
- Escherichia coli O157:H7 (strain EC4115 / EHEC): chbG (B5YQ20)
- Escherichia coli O17:K52:H18 (strain UMN026 / ExPEC): chbG (B7N569)
- Escherichia coli O1:K1 / APEC: chbG (A1ABR4)
- Escherichia coli O45:K1 (strain S88 / ExPEC): chbG (B7MAU4)
- Escherichia coli O6:H1 (strain CFT073 / ATCC 700928 / UPEC): chbG (Q8FH10)
- Escherichia coli O6:K15:H31 (strain 536 / UPEC): chbG (Q0TH97)
- Escherichia coli O7:K1 (strain IAI39 / ExPEC): chbG (B7NT44)
- Escherichia coli O8 (strain IAI1): chbG (B7M1E5)
- Escherichia coli O81 (strain ED1a): chbG (B7MVL2)
- Escherichia coli O9:H4 (strain HS): chbG (A8A0S5)
- Escherichia fergusonii (strain ATCC 35469 / DSM 13698 / CCUG 18766 / IAM 14443 / JCM 21226 / LMG 7866 / NBRC 102419 / NCTC 12128 / CDC 0568-73): chbG (B7LQ59)
- Klebsiella pneumoniae subsp. pneumoniae (strain ATCC 700721 / MGH 78578): chbG (A6T7U7)
- Klebsiella variicola (strain 342) (Klebsiella pneumoniae): chbG (B5XT26)
- Proteus mirabilis (strain HI4320): chbG (B4EZQ3)
- Salmonella agona (strain SL483): chbG (B5F7H6)
- Salmonella choleraesuis (strain SC-B67): chbG (Q57PW7)
- Salmonella dublin (strain CT_02021853): chbG (B5FJC2)
- Salmonella enteritidis PT4 (strain P125109): chbG (B5QWH6)
- Salmonella gallinarum (strain 287/91 / NCTC 13346): chbG (B5RAY7)
- Salmonella heidelberg (strain SL476): chbG (B4TGF6)
- Salmonella newport (strain SL254): chbG (B4T4L5)
- Salmonella paratyphi A (strain AKU_12601): chbG (B5BA58)
- Salmonella paratyphi A (strain ATCC 9150 / SARB42): chbG (Q5PHB3)
- Salmonella paratyphi B (strain ATCC BAA-1250 / SPB7): chbG (A9N261)
- Salmonella paratyphi C (strain RKS4594): chbG (C0Q659)
- Salmonella schwarzengrund (strain CVM19633): chbG (B4TUD7)
- Salmonella typhi: chbG (Q8Z6H0)
- Salmonella typhimurium (strain LT2 / SGSC1412 / ATCC 700720): chbG (Q8ZPU1)
- Serratia marcescens: chbG (Q8L3B9)
- Shigella flexneri: chbG (P59746)
- Shigella flexneri serotype 5b (strain 8401): chbG (Q0T4U2)
- Shigella sonnei (strain Ss046): chbG (Q3Z280)
- Vibrio alginolyticus: deaA (Q99PX1)
- Yersinia enterocolitica serotype O:8 / biotype 1B (strain NCTC 13174 / 8081): chbG (A1JKF8)
- Yersinia pestis: chbG (Q8ZDA6)
- Yersinia pestis (strain Pestoides F): chbG (A4TL15)
- Yersinia pestis bv. Antiqua (strain Angola): chbG (A9R3W4)
- Yersinia pestis bv. Antiqua (strain Antiqua): chbG (Q1C596)
- Yersinia pestis bv. Antiqua (strain Nepal516): chbG (Q1CKI2)
- Yersinia pseudotuberculosis serotype I (strain IP32953): chbG (Q667R4)
- Yersinia pseudotuberculosis serotype IB (strain PB1/+): chbG (B2KA89)
- Yersinia pseudotuberculosis serotype O:1b (strain IP 31758): chbG (A7FFP8)
- Yersinia pseudotuberculosis serotype O:3 (strain YPIII): chbG (B1JR86)
